# XapR regulon

Organism: Escherichia coli str. K-12 substr. MG1655
Source: RegPrecise 3
Regulator type: Transcription factor
Regulation mode: activator
Size: 2 genes in 1 operons
Method: comparative genomics reconstruction; positions are relative to the first gene's start codon

Regulated operons:
- xapA-xapB. Sites: TTAATAGAGAAAAGATATAAA at -132 (score 4.2); TCGATATCGAATCGCTATTGA at -107 (score 5.9). Genes: xapA (b2407): Xanthosine phosphorylase (EC 2.4.2.1); xapB (b2406): Xanthosine permease.

Biological process: Xanthosine utilization
Effector: Deoxyinosine; Xanthosine
Regulator family: LysR
Regulator locus tag: b2405
Regulog: XapR - Enterobacteriales
